Triterpenes
organism not stated, Comparative Toxicogenomics Database, MeSH D014315

Triterpenes analog results in decreased activity of protein:
- CCR5 (PMID 12372534)

Effects on cell and tissue processes:
- Triterpenes results in increased positive regulation of response to oxidative stress (PMID 27989132)
